Pathway: L-leucine biosynthesis
Organism: Listeria monocytogenes serotype 4b (strain F2365)

Class: Amino-acid biosynthesis

Sub-pathway: L-leucine from 3-methyl-2-oxobutanoate
Step 1 of 4: 2-isopropylmalate synthase, gene leuA (LMOf2365_2010), UniProt Q71Y35, EC 2.3.3.13
  3-methyl-2-oxobutanoate + acetyl-CoA + H2O = (2S)-2-isopropylmalate + CoA + H(+) [RHEA:21524]
  Cofactors: Mn(2+)
  Location: Cytoplasm
  Evidence for the pathway: by sequence model
Step 2 of 4: 3-isopropylmalate dehydratase large subunit, gene leuC (LMOf2365_2012), UniProt Q71Y33, EC 4.2.1.33
  (2R,3S)-3-isopropylmalate = (2S)-2-isopropylmalate [RHEA:32287]
  Cofactors: [4Fe-4S] cluster
  Evidence for the pathway: by sequence model
Step 2 of 4: 3-isopropylmalate dehydratase small subunit, gene leuD (LMOf2365_2013), UniProt Q71Y32, EC 4.2.1.33
  (2R,3S)-3-isopropylmalate = (2S)-2-isopropylmalate [RHEA:32287]
  Evidence for the pathway: by sequence model
Step 3 of 4: 3-isopropylmalate dehydrogenase, gene leuB (LMOf2365_2011), UniProt Q71Y34, EC 1.1.1.85
  (2R,3S)-3-isopropylmalate + NAD(+) = 4-methyl-2-oxopentanoate + CO2 + NADH [RHEA:32271]
  Cofactors: Mg(2+), Mn(2+)
  Location: Cytoplasm
  Function: Catalyzes the oxidation of 3-carboxy-2-hydroxy-4-methylpentanoate (3-isopropylmalate) to 3-carboxy-4-methyl-2-oxopentanoate. The product decarboxylates to 4-methyl-2 oxopentanoate.
  Evidence for the pathway: by sequence model
